Reaction: UDP-N-acetyl-alpha-D-glucosamine + C80 dolichol phosphate = UMP + N-acetyl-alpha-D-glucosaminyl-diphosphodolichol
Mass and charge balanced.
Compounds:
- UDP-N-acetyl-alpha-D-glucosamine (MNXM1104529; chebi:57705), C17H25N3O17P2, charge -2, SMILES CC(=O)N[C@H]1[C@@H](OP(=O)([O-])OP(=O)([O-])OC[C@H]2O[C@@H](N3C=CC(=O)NC3=O)[C@H](O)[C@@H]2O)O[C@H](CO)[C@@H](O)[C@@H]1O
- C80 dolichol phosphate (MNXM731232; metacycM:CPD-17833), C80H131O4P, charge -2, SMILES CC(C)=CCC/C(C)=C/CC/C(C)=C/CC/C(C)=C\CC/C(C)=C\CC/C(C)=C\CC/C(C)=C\CC/C(C)=C\CC/C(C)=C\CC/C(C)=C\CC/C(C)=C\CC/C(C)=C\CC/C(C)=C\CC/C(C)=C\CC/C(C)=C\CCC(C)CCOP(=O)([O-])[O-]
- UMP (MNXM1104823; chebi:57865), C9H11N2O9P, charge -2, SMILES O=C1C=CN([C@@H]2O[C@H](COP(=O)([O-])[O-])[C@@H](O)[C@H]2O)C(=O)N1
- N-acetyl-alpha-D-glucosaminyl-diphosphodolichol (MNXM727423; metacycM:CPD-190), C88H145NO12P2, charge -2, SMILES CC(=O)N[C@H]1[C@@H](OP(=O)([O-])OP(=O)([O-])OCCC(C)CC/C=C(/C)CC/C=C(/C)CC/C=C(/C)CC/C=C(/C)CC/C=C(/C)CC/C=C(/C)CC/C=C(/C)CC/C=C(/C)CC/C=C(/C)CC/C=C(/C)CC/C=C(/C)CC/C=C(/C)CC/C=C(\C)CC/C=C(\C)CCC=C(C)C)O[C@H](CO)[C@@H](O)[C@@H]1O

The same reaction in each source database:
- MetaCyc: UDP-N-acetyl-alpha-D-glucosamine + a dolichyl phosphate => N-acetyl-alpha-D-glucosaminyl-diphosphodolichol + UMP
- ModelSEED: UDP-N-acetylglucosamine + DOLICHOLP = UMP + CPD-190

Names: dolichol phosphate N-acetylglucosamine-1-phosphotransferase; 2.7.8.15-RXN.c; UDP-D-N-acetylglucosamine N-acetylglucosamine 1-phosphate transferase; UDP-GlcNAc:dolichyl-phosphate GlcNAc-1-phosphate transferase; UDP-N-acetyl-D-glucosamine:dolichol phosphate N-acetyl-D-glucosamine-1-phosphate transferase; UDP-N-acetyl-D-glucosamine:dolichyl-phosphate N-acetyl-D-glucosaminephosphotransferase; UDP-N-acetylglucosamine-dolichyl-phosphate N-acetylglucosaminephosphotransferase; UDP-acetylglucosamine-dolichol phosphate acetylglucosamine phosphotransferase; UDP-acetylglucosamine-dolichol phosphate acetylglucosamine-1-phosphotransferase; chitobiosylpyrophosphoryldolichol synthase; uridine diphosphoacetylglucosamine-dolichyl phosphate acetylglucosamine-1-phosphotransferase; 2.7.8.15-RXN.r; 2.7.8.15-RXN.e; UDP-N-acetylglucosamine--dolichyl-phosphate N-acetylglucosaminephosphotransferase
EC numbers: 2.7.8.15 (UDP-N-acetylglucosamine--dolichyl-phosphate N-acetylglucosaminephosphotransferase)
Source identifiers: MetaCyc 2.7.8.15-RXN, ModelSEED rxn17718, ModelSEED rxn17719, ModelSEED rxn37950
MetaNetX MNXR147130
